3-oxooctanoyl-acp (cpd11490) in ModelSEED biochemistry

formula C19H34N2O9PRS, charge -2, mass 497.0; SMILES *[NH2+][C@@H](COP(=O)([O-])OCC(C)(C)[C@@H](O)C(=O)NCCC(=O)NCCSC(=O)CC(=O)CCCCC)C(*)=O

Synonyms: 3-Oxo-octanoyl-ACPs; 3-Oxooctanoyl-[acp]; 3-Oxooctanoyl-[acyl-carrier protein]; 3-oxooctanoyl-[ACP]; O-(S-3-ketooctanoylpantetheine-4'-phosphoryl)-L-serine(1-) residue; O-(S-3-oxooctanoylpantetheine-4'-phosphoryl)-L-serine residue; O-(S-3-oxooctanoylpantetheine-4'-phosphoryl)-L-serine(1-) residue; a 3-oxo-octanoyl-[acp]

KEGG C05750; MetaCyc 3-Oxo-octanoyl-ACPs; ChEBI 78460; BiGG 3ooctACP

Formed in:
- NADP + (R)-3-Hydroxyoctanoyl-[acyl-carrier protein] <=> NADPH + H+ + 3-oxooctanoyl-acp (rxn05341, EC 1.1.1.100, 2.3.1.85)
- H+ + Hexanoyl-ACP + Malonyl-acyl-carrierprotein- <=> CO2 + 3-oxooctanoyl-acp + ACP (rxn05350, EC 2.3.1.179, 2.3.1.180)
- NADP + 3-Hydroxy-octanoyl-ACPs <=> NADPH + H+ + 3-oxooctanoyl-acp (rxn25641, EC 1.1.1.100)
- 2 H+ + Malonyl-CoA + Hexanoyl-ACP <=> CoA + CO2 + 3-oxooctanoyl-acp (rxn25738, EC 2.3.1.41)
- 2 NADPH + 2 H+ + 3-Oxohexanoyl-[acp] + Malonyl-acyl-carrierprotein- <=> H2O + 2 NADP + CO2 + 3-oxooctanoyl-acp + ACP (rxn45112)
- Hexanoyl-CoA + Malonyl-acyl-carrierprotein- <=> CoA + CO2 + 3-oxooctanoyl-acp (rxn51516)
Consumed in:
- NADPH + H+ + 3-oxooctanoyl-acp <=> NADP + 3-hydroxyoctanoyl-acp (rxn12940)
- S-Adenosyl-L-methionine + 3-oxooctanoyl-acp <=> H+ + 5-Methylthioadenosine + OOHL + ACP (rxn20811, EC 2.3.1.184)
- 2 NADPH + 2 H+ + 3-oxooctanoyl-acp <=> H2O + 2 NADP + Octanoyl-ACP (rxn46758)
- NADPH + H+ + 3-oxooctanoyl-acp <=> NADP + (3R)-hydroxyoctanoyl-[ACP] (rxn51449)